Shh signalling pathway1
The relationship between Sonic hedgehog signalling, cilia and neural tube defects. Jennifer N. Murdoch, et al. Birth Defects Res A Clin Mol Teratol. ;88(8):633-652. PMC3635124, F1

Schematic diagram of the Shh signalling pathway1. Shh is released from cells, following processing to N-fragment; release requires Disp1.2. Shh binds avidly to several transmembrane proteins, including Gas1, Boc and Cdon; these proteins are thought to enhance presentation of Shh to the key receptor protein, Ptch1.3. Ptch1 acts to inhibit Smo, by preventing translocation of Smo into the cilium.4. Upon binding of Shh, the inhibitory action of Ptch1 on Smo is repressed, allowing activation of Smo.5. Smo is phosphorylated by GRK2, and physically interacts with β-arrestin2, triggering internalisation in clathrin-coated pits.6. A complex is formed between activated Smo, β-arrestin2 and Kif3a; activated Smo relocates to the tip of the cilium.7. This causes relocation of the Gli proteins from cytoplasmic microtubule-associated punctae to the distal cilial tip.8. Formation of cilia and transport of proteins into (anterograde) and out of (retrograde) involves a number of IFT proteins, including Complex B, Complex A, kinesin motors and cytoplasmic dynein motors. Sufu interacts with full length Gli proteins, at the tip of the cilia.9. Full length Gli2 (and to a lesser extent Gli3) undergoes “activation” to become a transcriptional activator. The precise molecular details are poorly understood, but a key step is the dissociation of full length Gli proteins from Sufu, an event that is inhibited by PKA and stimulated by Kif3a. Other activation events include phosphorylation by ULK3, translocation into the nucleus and destabilization. Activation of Gli2 is potentiated by MIM/BEG4 and inhibited by Sufu and by recruitment of SAP18 and the histone deacetylation machinery (HDAC).10. Gli3 (and to a lesser extent Gli2) undergoes cleavage to form a repressor; this involves sequential phosphorylation by PKA then GSK3β and CK1, binding of β-TrCP and proteolytic processing.11. Gli proteins can also be targeted for degradation; Spop promotes ubiquitination by Cullin E3 Ubiquitin ligase and degradation through the 26S-proteasome. Sufu stabilises Gli proteins by inhibiting Spop.12. A number of proteins are required for ciliogenesis (Mks1, Fuz, Intu, C2cd3, Rpgrip1l) and are required to form both Gli activator and repressor proteins. Arl13b and Tulp3 inhibit formation of Gli activator, but do not affect Gli repressor; Fkbp8 also results in reduced Gli activator; Rab23 inhibits Gli activator and promotes Gli repressor formation.13. Transmembrane protein Hhip binds Shh ligand and represses pathway activity.

Text mining of the figure suggests these Homo sapiens genes: GLI3, GLI2, SUFU, SMO, DYNC2H1, DISP1, SHH, KIF7, IFT52, IFT88, IFT172, IFT57, IFT122, PTCH1, HHIP, FUZ, INTU, C2CD3, FKBP8, GAS1, BOC, CDON, GRK2, SPOP, TULP3, KIF3A, SAP18, GLI1
